A compound

[Properties]
Formula: C12H22O11
Exact mass: 342.1162
Mol weight: 342.30

[Reactions]
this compound + Orthophosphate <=> D-Glucose + D-Glucose 1-phosphate (R00953, EC 2.4.1.31)

[Classification]
Compounds with biological roles > Carbohydrates > Oligosaccharides > Disaccharides

The compound described above: Laminaribiose
KEGG compound C02048
Also called: Laminariaceae; 3-beta-D-Glucosyl-D-glucose

[Comment]
Same as: G00357

[Cross-references]
CAS: 34980-39-7
PubChem: 5137
ChEBI: 18411
KNApSAcK: C00001137
PDB-CCD: LB2[PDBj]
NIKKAJI: J150.780J
